Differential Roles of Costimulatory Signaling Pathways in Type 1 Diabetes Mellitus
Differential Roles of Costimulatory Signaling Pathways in Type 1 Diabetes Mellitus. Bernhard O. Boehm, et al. Rev Diabet Stud. 2004 Winter;1(4):156-164. PMC1783691, F1

The figure depicts the role of various costimulatory molecules in the activation of naïve and differentiated T cells. Naïve T cells and Th1 cells rely heavily on CD28 and CD40L engagement to expand and differentiate. The ICOS/ICOSL pathway works on activated T cells with an especially potent signal to promote Th2 development. The activated T helper cell subsets finally promote different ranges of cellular and humoral immune responses.

Text mining of the figure suggests these Homo sapiens genes: CD28, CD40, ICOS, APC
